SMAD3 (SMAD family member 3) (part 1 of 2)
Homo sapiens, CollecTRI2

Regulator class: DNA-binding transcription factor
Content: signed links from curated resources and from text mining of abstracts (ExTRI2); counts in brackets are statements of an increase or a decrease

Activated targets (441):
- PDCD4: ExTRI2; PMID 25145934
- F3: ExTRI2 (2 up, 0 down); PMID 29949655, 30910165
- VIM: ExTRI2, TFactS (10 up, 4 down); PMID 20100814, 31512144, 35681731, 23996929, 24709776, 34621667, 37195554, 34315630 and 7 more
- THBS4 (thrombospondin 4): ExTRI2; PMID 28481870
- STAG3: ExTRI2; PMID 35941537
- BRCA2: ExTRI2; PMID 12165866
- IL37: ExTRI2 (5 up, 0 down); PMID 30918469, 25541254, 37690572
- CDKN1A (cyclin dependent kinase inhibitor 1A): ExTRI2, TRRUST, GOA, NTNU Curated, DoRothEA_A (26 up, 10 down); PMID 10878024, 10506225, 16819512, 14647420, 14755691, 17516505, 9618481, 10601254 and 31 more
- AKT1: ExTRI2 (4 up, 2 down); PMID 31234714, 22447946, 17113264, 17652186, 27110775
- ANGPTL2: ExTRI2, NTNU Curated (6 up, 0 down); PMID 23261458
- SOX2: ExTRI2 (2 up, 0 down); PMID 35905726, 36417870
- NPPC: ExTRI2; PMID 31332164
- AHR: TRRUST, TFactS, DoRothEA_A (2 up, 0 down); PMID 11259615
- MYOCD: ExTRI2, NTNU Curated (2 up, 9 down); PMID 21402709, 32029901, 32404006
- ERBB4: ExTRI2 (5 up, 0 down); PMID 31734275, 29222368, 37449045, 29102563
- MET: ExTRI2, TFactS, DoRothEA_A (2 up, 5 down); PMID 15339794, 33151304
- CTSL: ExTRI2 (2 up, 0 down); PMID 31370861
- MCEMP1: ExTRI2; PMID 37873485
- CRLF1 (cytokine receptor like factor 1): ExTRI2; PMID 33072735
- CBLB: ExTRI2; PMID 24451368
- SOX9: ExTRI2 (5 up, 2 down); PMID 15623506, 29245941, 26485430, 23536563, 24498388, 36797839, 24892945
- ERF: ExTRI2, NTNU Curated (2 up, 0 down); PMID 9765209
- CXCL1: CytReg; PMID 26252654
- AR: ExTRI2, GEREDB (7 up, 3 down); PMID 12226080, 19257827, 36727462, 11280774, 31614206, 21385936, 21924870
- PAX6: ExTRI2, TFactS, NTNU Curated (7 up, 4 down); PMID 17251190, 30594196, 20177825, 33456576, 33462242
- HMOX1: GOA
- SIX2: ExTRI2; PMID 28420207
- PLOD2: ExTRI2; PMID 26432637
- RAC1: ExTRI2; PMID 38141763
- CD70: ExTRI2; PMID 24569779
- SPP1: ExTRI2, TFactS, NTNU Curated (7 up, 1 down); PMID 11042172, 21294585, 12096832, 29750298, 35928937, 28665537
- ANXA3: ExTRI2; PMID 37790613
- TRIM63: ExTRI2, NTNU Curated (9 up, 2 down); PMID 24438338, 24920680, 27869526, 21502976, 21964591
- SYNPO: ExTRI2; PMID 25945408
- FOXP3: ExTRI2, TRRUST, GOA, IntAct, NTNU Curated, DoRothEA_A (31 up, 3 down); PMID 20937549, 25065622, 26365427, 22908322, 18157133, 19701891, 23243069, 21705495 and 20 more
- PMEPA1: ExTRI2 (3 up, 0 down); PMID 31798766, 26590303, 25482449
- PDGFB: ExTRI2, NTNU Curated (5 up, 0 down); PMID 10828062, 16308570
- EREG: ExTRI2; PMID 15613482
- RHOB: ExTRI2, GEREDB (4 up, 0 down); PMID 18631173, 19890017, 21865730
- COL1A2: ExTRI2, TFactS, NTNU Curated (59 up, 7 down); PMID 11279127, 14512876, 22048127, 16849317, 18771671, 20595680, 11114293, 12917425 and 33 more
- HK2 (hexokinase 2): ExTRI2; PMID 28471448
- ZEB2: ExTRI2 (3 up, 0 down); PMID 31387171, 22020340, 24042439, 29472550
- GADD45B: ExTRI2, GEREDB, NTNU Curated (10 up, 1 down); PMID 14630914, 12933797, 29629343
- TPSD1: NTNU Curated; PMID 16730810
- LOX (lysyl oxidase): ExTRI2 (6 up, 2 down); PMID 21893029, 21498085, 37000367, 26705044, 23748100
- ALOX5: ExTRI2; PMID 25402609
- QRSL1: ExTRI2; PMID 17226765
- VCAM1: ExTRI2 (2 up, 1 down); PMID 31443713, 33786633
- MAP1LC3A: ExTRI2; PMID 34419603
- HDAC4: ExTRI2; PMID 27054781, 21324893
- DLG1: ExTRI2; PMID 25451261
- CDKN1B: ExTRI2, GEREDB (6 up, 1 down); PMID 14633126, 27470679, 31208979, 19525370, 22986000, 18783370
- TRPV4: ExTRI2; PMID 32274619
- HEY2 (hes related family bHLH transcription factor with YRPW motif 2): ExTRI2; PMID 26036783
- SYK (spleen associated tyrosine kinase): ExTRI2; PMID 32441195
- LBH: ExTRI2; PMID 36110098
- PPP3CA (protein phosphatase 3 catalytic subunit alpha): ExTRI2; PMID 15955090
- CDKN2A: ExTRI2, GEREDB (2 up, 0 down); PMID 18655107, 32167224, 26936960, 32154622
- ASPN: ExTRI2, GEREDB, NTNU Curated (4 up, 0 down); PMID 17804408
- RGCC: ExTRI2, NTNU Curated (2 up, 0 down); PMID 21613609, 31250246
- TAGLN: ExTRI2, TFactS, NTNU Curated (15 up, 2 down); PMID 19344627, 14654367, 16224064, 18245174, 16876108, 24464808, 17981798, 32034833 and 4 more
- PDK1: ExTRI2; PMID 17327236
- LCLAT1: ExTRI2; PMID 28751023
- ABCA1: ExTRI2; PMID 34237315
- OXTR: ExTRI2; PMID 28506310
- DNMT3A: ExTRI2; PMID 38113862
- NLRC4: ExTRI2; PMID 28241317
- GLI2: ExTRI2, TRRUST, TFactS, NTNU Curated, DoRothEA_A (9 up, 1 down); PMID 19797115, 17638910, 22395235, 25009639, 33615977, 22949932, 27793816
- KCNA5: ExTRI2; PMID 25451261
- IRX4: ExTRI2; PMID 32820157
- GPHB5: ExTRI2 (2 up, 0 down); PMID 10964912
- NR5A1: ExTRI2; PMID 15613482
- ASNSD1: ExTRI2; PMID 37274069
- MFSD2A: ExTRI2; PMID 26648110
- EZH2: ExTRI2; PMID 30106235
- FOXA2: ExTRI2, TRRUST, NTNU Curated; PMID 21625455, 33520374
- PSMC4: ExTRI2; PMID 29476834
- CHSY1: ExTRI2; PMID 21895657
- CYP7A1: ExTRI2, TRRUST, NTNU Curated (3 up, 4 down); PMID 17920062, 18511845
- ANGPTL4 (angiopoietin like 4): ExTRI2, TRRUST, NTNU Curated (4 up, 0 down); PMID 24330518
- EGR1: ExTRI2 (5 up, 2 down); PMID 16702209, 28411025, 18772333, 26922429, 36250963
- ACTA1: ExTRI2, NTNU Curated (27 up, 4 down); PMID 12702545, 32330605, 33646466, 22869616, 16253118, 23363842, 25450180, 24755068 and 25 more
- FST: ExTRI2, TRRUST, TFactS, GEREDB, NTNU Curated (15 up, 0 down); PMID 24330518, 11181520, 18184649, 23567549, 19106105, 23523567
- CILP: ExTRI2, NTNU Curated (3 up, 0 down); PMID 16413503
- EGFR: ExTRI2 (5 up, 0 down); PMID 29215776, 20382892, 33724679, 28943431
- ST3GAL5: ExTRI2; PMID 31085202
- CALR: ExTRI2; PMID 31956372
- PTPRZ1: ExTRI2 (2 up, 0 down); PMID 24519742, 21895657
- BAMBI: ExTRI2, TRRUST, TFactS, NTNU Curated, DoRothEA_A (4 up, 0 down); PMID 15240101, 27909336
- CDKN2C: ExTRI2; PMID 33054513
- SMPD3: ExTRI2; PMID 21480330
- FERMT2: ExTRI2; PMID 24979474
- SGPL1: ExTRI2; PMID 26286721
- KLK3: ExTRI2 (2 up, 1 down); PMID 14684851, 11248024, 12226080
- ADAM12: ExTRI2; PMID 20457602
- CD59: ExTRI2; PMID 26148233
- TGFBR1: ExTRI2 (4 up, 0 down); PMID 23349840, 29113242, 29809196, 31108104, 25450180
- EDN1: ExTRI2, TFactS, NTNU Curated, DoRothEA_A (8 up, 0 down); PMID 16740983, 17376964, 22301113, 15838328, 19725148, 21525133
- NRP1: ExTRI2; PMID 31956372, 32911099
- TLR10: ExTRI2; PMID 24959869
- PCNA: ExTRI2; PMID 24979474, 15192076
- EN1: ExTRI2; PMID 34259830
- PLEK2 (pleckstrin 2): ExTRI2; PMID 36928924
- CEACAM6: ExTRI2; PMID 17653079, 24186057
- JAG1: ExTRI2, GEREDB (4 up, 0 down); PMID 20833210, 20169621, 26272820
- BMP2: ExTRI2 (3 up, 0 down); PMID 31487395, 35928937
- SESN2: ExTRI2; PMID 30909713
- GLA: ExTRI2 (3 up, 0 down); PMID 11385614, 20016942, 25550698
- SHH: ExTRI2 (2 up, 0 down); PMID 17638910, 22949932
- SIRT6: ExTRI2; PMID 35506565
- HSPB2: ExTRI2 (3 up, 0 down); PMID 27909724, 28848138, 22870103
- CSRNP1: ExTRI2 (2 up, 0 down); PMID 23996749
- ABCB1: ExTRI2; PMID 30026175
- SETD7: ExTRI2; PMID 26045091
- ELN: ExTRI2, GEREDB (3 up, 0 down); PMID 15591413, 32404006, 24561579
- MSR1: ExTRI2 (2 up, 0 down); PMID 22715062, 26578886
- TGM2: ExTRI2, GOA (3 up, 0 down); PMID 21722634, 18353867
- CHST11: ExTRI2; PMID 25511584
- CDKN2B (cyclin dependent kinase inhibitor 2B): ExTRI2, GOA, SIGNOR, NTNU Curated (20 up, 9 down); PMID 23032366, 16819512, 15326485, 14647420, 16140969, 10574984, 11013220, 16207831 and 14 more
- LAMC1: NTNU Curated; PMID 11801598
- ZFP36: TRRUST, TFactS, DoRothEA_A (2 up, 0 down); PMID 12754205
- THBS2: GEREDB; PMID 15905080
- CCL21: GEREDB; PMID 19855398
- VIP: ExTRI2, TFactS; PMID 11259431
- FOSL2: ExTRI2; PMID 30086463
- TGFB2: ExTRI2 (2 up, 0 down); PMID 8265615, 25084773, 12411310
- MIR541: ExTRI2; PMID 31934078
- BTG2: ExTRI2 (2 up, 0 down); PMID 37749872
- ADAMTS5: ExTRI2 (3 up, 1 down); PMID 36803799, 36879213, 34650772
- MDM2: ExTRI2, GEREDB, NTNU Curated (3 up, 0 down); PMID 19955655
- TIMP3: ExTRI2, TFactS, GEREDB (8 up, 0 down); PMID 18471442, 23468994, 25145934, 25245272
- CYBB: ExTRI2 (2 up, 0 down); PMID 29229611
- CCN3: ExTRI2 (2 up, 1 down); PMID 21618206, 20182440
- HIPK2: ExTRI2 (2 up, 0 down); PMID 36907324, 28318631
- TP53: ExTRI2 (2 up, 0 down); PMID 25145934, 32143149
- FOXO3: ExTRI2, IntAct; PMID 25065622, 32169420, 24920680
- TH: ExTRI2; PMID 15749808
- WNT10B: ExTRI2; PMID 30446387
- EPO: TRRUST, TFactS, NTNU Curated, DoRothEA_A (2 up, 0 down); PMID 14741200
- WNT3: ExTRI2; PMID 28337662
- ACP5 (acid phosphatase 5, tartrate resistant): ExTRI2; PMID 35013220
- TRPC6: ExTRI2; PMID 21220918
- COL3A1: ExTRI2, TFactS, DoRothEA_A (5 up, 1 down); PMID 11279127, 25761254, 24086569, 34916608, 36001113, 33312378
- DAP: NTNU Curated; PMID 11740493
- IGKV4-1: ExTRI2; PMID 28855208
- MIR433: ExTRI2, NTNU Curated (2 up, 0 down); PMID 23868013
- DUSP4: ExTRI2 (3 up, 0 down); PMID 18704116
- ITGA11: TFactS, DoRothEA_A (2 up, 0 down); PMID 19913614
- ENG: ExTRI2; PMID 20156938
- FLG: ExTRI2 (2 up, 0 down); PMID 33621359, 34484176
- FZD8: ExTRI2; PMID 26849959
- RARA: ExTRI2; PMID 35780861
- CXCR4: ExTRI2 (5 up, 0 down); PMID 27340942
- STYK1: ExTRI2 (3 up, 0 down); PMID 30701575
- MMP13: ExTRI2, GEREDB, NTNU Curated (15 up, 7 down); PMID 12270924, 16407850, 15084595, 22674505, 28356485, 11502752, 34242618, 12459458 and 1 more
- IL23A: ExTRI2, CytReg, NTNU Curated (5 up, 0 down); PMID 18802055
- CCND2: ExTRI2, TRRUST, NTNU Curated, DoRothEA_A (8 up, 0 down); PMID 24416423, 16055503, 34440873, 17652186, 31015579, 15613482, 19535790, 15192076
- CASP1: ExTRI2; PMID 32742397
- CCNB1: ExTRI2; PMID 21664967
- CDKN2D: ExTRI2; PMID 18655107
- GJA3: ExTRI2; PMID 33850101
- AREG: ExTRI2; PMID 36578010
- HEPHL1: ExTRI2; PMID 21593157
- CTHRC1: ExTRI2; PMID 26238209
- GCNT1: ExTRI2; PMID 27543612
- IGHMBP2 (immunoglobulin mu DNA binding protein 2): ExTRI2; PMID 38071874
- CTNNB1 (catenin beta 1): ExTRI2, GEREDB, NTNU Curated (10 up, 3 down); PMID 16484320, 14706452, 16690606, 33151304, 19582775, 33179861, 27422367, 30530044 and 2 more
- DOCK2: ExTRI2; PMID 35584329
- SSTR2 (somatostatin receptor 2): TFactS; PMID 11278805
- GLS: ExTRI2 (2 up, 0 down); PMID 29222329, 32519817
- SNAI2: ExTRI2 (9 up, 0 down); PMID 36739740, 34641959, 21307346, 18056415, 29526821, 31491459, 23838884, 33811821 and 4 more
- MMP9: ExTRI2, TRRUST, TFactS, NTNU Curated, DoRothEA_A (22 up, 12 down); PMID 15086314, 16619037, 26637807, 24338442, 19371720, 25166894, 25056536, 28432277 and 16 more
- PTPRK: ExTRI2, NTNU Curated (2 up, 0 down); PMID 19864455, 25609089
- KLF17: ExTRI2; PMID 25766320
- FOSB: ExTRI2; PMID 35730718
- EPHB2: ExTRI2; PMID 21276420
- PLAU: ExTRI2, NTNU Curated (11 up, 0 down); PMID 21798735, 25597879, 26805406, 30245956
- PTK2 (protein tyrosine kinase 2): ExTRI2 (2 up, 1 down); PMID 17113264, 33151304, 28360109
- NR1D2: ExTRI2; PMID 35780861
- EGR2: ExTRI2, NTNU Curated (2 up, 0 down); PMID 21514423
- NBN: ExTRI2; PMID 30535026
- SRR: ExTRI2; PMID 32442521
- EPHB3: ExTRI2; PMID 21276420
- COL4A1: ExTRI2; PMID 26310581, 29844093
- NPPA: ExTRI2; PMID 30068915
- ABCG2: ExTRI2 (2 up, 0 down); PMID 34481843, 30026175
- COL2A1 (collagen type II alpha 1 chain): ExTRI2, GEREDB (5 up, 0 down); PMID 15240008, 15623506, 27113646, 37048137
- DKK1: ExTRI2; PMID 36001113
- HIF1A (hypoxia inducible factor 1 subunit alpha): ExTRI2 (6 up, 0 down); PMID 23761672, 23088526, 36536346, 27503806
- NANOG: ExTRI2; PMID 32820157
- COL5A2: TFactS; PMID 11279127
- SPOP: ExTRI2; PMID 32364525
- MGP: ExTRI2 (4 up, 0 down); PMID 12096832, 31754093, 17111301
- SRPX2: ExTRI2; PMID 34093874
- HAS2: ExTRI2; PMID 26992562
- SLC5A8: ExTRI2, GEREDB, NTNU Curated (4 up, 0 down); PMID 20732443
- ALPI: TFactS; PMID 17290010
- PSG9: ExTRI2 (2 up, 0 down); PMID 33377651
- IL9: ExTRI2, IntAct, CytReg, NTNU Curated (11 up, 3 down); PMID 26365427, 22503540, 23913959, 31400749, 36241625
- LOXL1 (lysyl oxidase like 1): ExTRI2; PMID 30257391
- ST3GAL6: ExTRI2; PMID 27543612
- UCHL1: ExTRI2; PMID 27840994
- SLC5A2: NTNU Curated (2 up, 0 down); PMID 23390498
- SLC39A8: ExTRI2 (2 up, 0 down); PMID 35008873
- NET1: ExTRI2 (2 up, 0 down); PMID 20547485, 11278519
- JUND: ExTRI2; PMID 21515915
- CCL20: CytReg; PMID 25918170
- GREM1: ExTRI2, GEREDB (2 up, 0 down); PMID 19031438
- GDF15: ExTRI2; PMID 33369170
- FZD7: ExTRI2; PMID 28736081
- TLR5: ExTRI2; PMID 24959869
- NOTCH3: ExTRI2, NTNU Curated (2 up, 0 down); PMID 17981798, 36739740
- MAEL: ExTRI2; PMID 30082413
- IL17RA: ExTRI2; PMID 28217129
- CEACAM5: ExTRI2; PMID 17653079
- P2RY12: ExTRI2; PMID 35791881
- CXCL16: ExTRI2; PMID 23891907
- BMAL1: ExTRI2; PMID 28721450
- SND1: ExTRI2; PMID 25596283
- SREBF1: ExTRI2; PMID 25348957
- CYP19A1: ExTRI2 (14 up, 0 down); PMID 29471425, 27920344, 31701078, 8265615, 21586554, 15613482, 19535790
- RAD50: ExTRI2; PMID 30535026
- CSF1: ExTRI2; PMID 35431291
- ITGB2: ExTRI2; PMID 35681731
- APOC3: ExTRI2, TRRUST, TFactS, GEREDB, NTNU Curated, DoRothEA_A (9 up, 0 down); PMID 10995777, 11229886, 16771709
- NT5E: ExTRI2 (2 up, 0 down); PMID 37517292, 35222389
- PLAUR: ExTRI2; PMID 22150316
- FBXO32: ExTRI2 (6 up, 0 down); PMID 24002653, 27869526, 21964591, 21900687, 26483344
- LGALS9: ExTRI2, GOA, IntAct (3 up, 0 down); PMID 25065622, 25148018
- PSMD9: GEREDB; PMID 19782349
- FSTL1: ExTRI2 (2 up, 0 down); PMID 28495857, 29844309
- VGLL3: ExTRI2; PMID 34679187
- ZEB1: ExTRI2 (3 up, 0 down); PMID 35982471, 29629343, 31387171, 22020340, 24042439
- HMGA2: ExTRI2; PMID 32577156, 24042439
- ARID2: ExTRI2; PMID 31912402, 36315994, 25743111
- MKI67: ExTRI2; PMID 8265615
- BCL3: ExTRI2; PMID 31754093
- TNMD: ExTRI2; PMID 28396837
- ELK3: ExTRI2 (3 up, 0 down); PMID 32218827
- ETS2: ExTRI2; PMID 31641227
- ATF3: ExTRI2 (3 up, 0 down); PMID 33311456, 12718878
- MMP2: ExTRI2, GEREDB (17 up, 12 down); PMID 16018191, 20869563, 26637807, 28432277, 25558779, 33614911, 20821046, 31363007 and 11 more
- ACAN: ExTRI2 (3 up, 0 down); PMID 27318087, 28356485, 22662110, 26165845, 22674505
- SMAD4: ExTRI2 (6 up, 2 down); PMID 18506886, 9501027, 33305374, 19768112, 22538441, 24576683, 31396342
- INS: ExTRI2, GEREDB, NTNU Curated (3 up, 6 down); PMID 19265200, 18951876
- WNT2 (Wnt family member 2): ExTRI2; PMID 26912210
- S1PR3: ExTRI2 (5 up, 0 down); PMID 27856637, 26272361
- KDM6B: ExTRI2; PMID 31334687
- HAS1 (hyaluronan synthase 1): ExTRI2, NTNU Curated (3 up, 0 down); PMID 23123404
- ACTG2: ExTRI2, GEREDB, NTNU Curated (6 up, 1 down); PMID 20123992, 12702545, 32474680, 22736507, 25392233, 26738448
- NCAN: ExTRI2 (2 up, 0 down); PMID 24519742, 21895657
- IL11: ExTRI2; PMID 21949838, 21084275
- LGALS4: ExTRI2 (2 up, 0 down); PMID 15464984
- IL31: ExTRI2, CytReg (2 up, 0 down); PMID 24140943
- SMAD3: GOA
- MIR30B: ExTRI2; PMID 24309499
- IL6 (interleukin 6): ExTRI2, GEREDB, NTNU Curated (11 up, 5 down); PMID 14754879, 18804287, 12672795, 12853969, 17920684, 30363688, 35939944, 24649805 and 6 more
- TGFBR2: ExTRI2, NTNU Curated (5 up, 0 down); PMID 16713975, 25145934, 35677646, 34504547, 35008801, 25450180, 37496991
- PRKAG2: ExTRI2; PMID 36859831
- NOX4: ExTRI2, NTNU Curated (29 up, 0 down); PMID 22728268, 33821883, 28182006, 24259511, 28574838, 35396551, 32143149, 19701206 and 15 more
- TWIST1: ExTRI2 (6 up, 0 down); PMID 27113414, 32434501, 38092725, 26239019, 28115363, 31491459, 31387171, 29472550
- GJA1 (gap junction protein alpha 1): ExTRI2 (2 up, 1 down); PMID 31666990, 30070388, 30444057, 31232519
- FXYD5: ExTRI2; PMID 31746425
- MFGE8: ExTRI2; PMID 31092129
- TRPM7: ExTRI2 (4 up, 0 down); PMID 30290314, 37187923, 25150141
- SLC16A3: ExTRI2; PMID 28471448
- LPCAT4: ExTRI2 (2 up, 0 down); PMID 23034213
- CNN1: ExTRI2; PMID 32404006
- PRL: ExTRI2; PMID 22644778
- ITGB6: ExTRI2 (3 up, 0 down); PMID 21303922, 30998970
- SNAI1: ExTRI2, NTNU Curated (31 up, 1 down); PMID 18618014, 30952633, 29233829, 21288898, 36739740, 32029901, 21307346, 28775125 and 24 more
- FOXM1: ExTRI2; PMID 31244930
- FURIN: ExTRI2; PMID 32848128
- IL13: ExTRI2 (3 up, 0 down); PMID 18071588, 20869563
- TIMP1 (TIMP metallopeptidase inhibitor 1): ExTRI2, TFactS, GEREDB, DoRothEA_A (16 up, 0 down); PMID 11279127, 20869563, 22073128, 21465486, 34242618, 17418380, 35787446, 35922702 and 6 more
- MATN2: ExTRI2 (2 up, 0 down); PMID 27105914
- JUN: ExTRI2, TRRUST, TFactS, NTNU Curated, DoRothEA_A (5 up, 0 down); PMID 10022869, 12374795, 11451911, 25483191
- FSHB (follicle stimulating hormone subunit beta): ExTRI2, TFactS, NTNU Curated (49 up, 3 down); PMID 12554780, 14764653, 18022758, 15375186, 15707600, 20371653, 24601881, 14701940 and 16 more
- COL4A5: ExTRI2; PMID 29844093
- CCND1: ExTRI2, GEREDB, NTNU Curated (2 up, 1 down); PMID 18024957, 21726064, 25281386, 32645459, 28414818, 27452523, 16690606, 25469773 and 1 more
- SLC22A9: ExTRI2; PMID 26648110
- AXL (AXL receptor tyrosine kinase): ExTRI2; PMID 33724679
- FOXH1: ExTRI2; PMID 9702197, 10531318
- COL1A1: ExTRI2, TFactS, IntAct, GEREDB, DoRothEA_A (10 up, 1 down); PMID 11279127, 27728806, 20869563, 25450180, 24086569, 29065190, 26315048, 28408888 and 3 more
- PDCD5 (programmed cell death 5): ExTRI2 (3 up, 0 down); PMID 37345556, 33438379
- SLC51B: ExTRI2 (2 up, 0 down); PMID 23034213
- IRF7: ExTRI2; PMID 14729983
- RHOA: ExTRI2, NTNU Curated (6 up, 0 down); PMID 18631173, 31085202, 38141763, 20547485, 21865730
- AMTN: ExTRI2 (4 up, 0 down); PMID 30761253, 27502207, 29657250
- LHCGR: ExTRI2; PMID 24979474
- COL6A2: TFactS; PMID 11279127
- BGN: ExTRI2 (3 up, 0 down); PMID 31817656, 12140283, 16051607
- PSCA: ExTRI2; PMID 33369170
- CD274: ExTRI2; PMID 35197539
- TGFB1: ExTRI2, TRRUST, TFactS, CytReg, NTNU Curated, DoRothEA_A (39 up, 17 down); PMID 19214138, 27974707, 26553048, 10708950, 14617750, 17003485, 15191565, 33538080 and 48 more
- TPSB2: TFactS; PMID 15451032
- MYF5: ExTRI2, NTNU Curated (3 up, 0 down); PMID 21159776, 29593538, 29224337
- RUNX1: ExTRI2; PMID 29759484, 37967345
- AKT2: ExTRI2; PMID 37378334
- TNFRSF11B: ExTRI2, TFactS; PMID 11451955, 23690270
- WNT11: ExTRI2; PMID 21949838, 22556418
- CDH2: ExTRI2 (10 up, 0 down); PMID 22498737, 33850101, 34621667, 29629343, 27769780, 28765625, 25595426, 31786538 and 2 more
- INHA: ExTRI2, NTNU Curated (3 up, 0 down); PMID 16720723
- RAPGEF3: ExTRI2 (2 up, 0 down); PMID 30016400, 23845590
- ZYX: ExTRI2, NTNU Curated (2 up, 0 down); PMID 22778267
- KRT10: ExTRI2; PMID 33621359
- PCAT7: ExTRI2; PMID 31925912
- VDR: ExTRI2, TRRUST (7 up, 0 down); PMID 17471513, 36161391, 31961707, 10037600, 10224044
- TJP1: ExTRI2; PMID 36474625
- COLGALT1: ExTRI2; PMID 36406310
- F12: ExTRI2, GEREDB (4 up, 0 down); PMID 20142324
- EGR3: ExTRI2; PMID 23906810
- PRR15: ExTRI2; PMID 21061267
- APP: ExTRI2, NTNU Curated (2 up, 0 down); PMID 15242331, 33737172
- ITGB1: ExTRI2, TFactS (6 up, 0 down); PMID 20709799, 24979474, 29928474
- SMAD7: ExTRI2, HTRI, TRRUST, TFactS, NTNU Curated, DoRothEA_A (30 up, 12 down); PMID 10823886, 12761881, 10559222, 10753944, 10843994, 10839991, 15579469, 10973944 and 26 more
- GAST (gastrin): ExTRI2, TFactS, GEREDB, NTNU Curated (6 up, 1 down); PMID 15292219, 16139800, 21445336
- ESR2 (estrogen receptor 2): ExTRI2; PMID 37196860
- SPARC: ExTRI2 (3 up, 0 down); PMID 37158892, 23513064
- RECK: ExTRI2 (2 up, 0 down); PMID 18300271, 18319621
- TNFSF13B: ExTRI2, CytReg, NTNU Curated (10 up, 0 down); PMID 18334541, 22039367, 22916043
- TRIB3: ExTRI2 (7 up, 0 down); PMID 21896644, 29520103, 29929422, 30720074
- SQLE: ExTRI2; PMID 35982471
- IGFBP7: ExTRI2; PMID 24498388
- CCNG2: ExTRI2, NTNU Curated (2 up, 0 down); PMID 21532621
- CDCA2: ExTRI2; PMID 32509575
- GLI1: ExTRI2 (4 up, 2 down); PMID 25046848, 17638910, 31297044
- UPK1B: ExTRI2; PMID 33369170
- FSTL3: ExTRI2, TRRUST, NTNU Curated, DoRothEA_A; PMID 11571638
- ETS1: ExTRI2; PMID 26658897
- HDAC3: ExTRI2 (3 up, 1 down); PMID 37951958, 33024274, 37345556
- MAPK14: ExTRI2 (2 up, 0 down); PMID 20506210, 22447946, 16407850
- BCL2L11: ExTRI2 (9 up, 1 down); PMID 12637528, 18704116, 23500081, 37263346, 19106608, 25501935, 17960585, 31591376
- TNFSF11: ExTRI2; PMID 36726200, 28216630, 33637048, 23690270
- CD69: ExTRI2; PMID 23696902
- SERPINE1: ExTRI2, HTRI, TRRUST, TFactS, NTNU Curated, DoRothEA_A (86 up, 7 down); PMID 17761371, 24330518, 9765209, 10557285, 15198928, 19132220, 9792626, 11387330 and 71 more
- SRF (serum response factor): ExTRI2, GEREDB; PMID 14654367, 32404006
- SMURF2: ExTRI2; PMID 16355269
- GDF11: ExTRI2; PMID 28695962
- PRKAA2: ExTRI2; PMID 29462799
- FSCN1: ExTRI2 (5 up, 0 down); PMID 26269751
- MEPE: ExTRI2; PMID 17111301
- HES1: ExTRI2, NTNU Curated (5 up, 0 down); PMID 17981798, 33192556, 26272820, 14638857
- AGT: ExTRI2; PMID 37230243
- COL4A2: ExTRI2; PMID 26310581
- FN1: ExTRI2, TFactS, GOA, GEREDB, NTNU Curated (44 up, 9 down); PMID 12207925, 16469949, 15525600, 32179057, 28267785, 28486491, 12767930, 24755068 and 42 more
- UCA1: ExTRI2 (2 up, 0 down); PMID 36001113
- FAP: ExTRI2 (3 up, 0 down); PMID 33646466, 26319660
- ACTA2: ExTRI2, TFactS, GEREDB, NTNU Curated (26 up, 4 down); PMID 12702545, 15306544, 21990365, 19261809, 24446247, 16858008, 17303001, 31097694 and 19 more
- HCP5: ExTRI2; PMID 31131047
- CDK5R1: ExTRI2 (2 up, 0 down); PMID 26966064
- SERPINB5 (serpin family B member 5): ExTRI2, TFactS, NTNU Curated (2 up, 0 down); PMID 17204482, 28521467
- FGF2: ExTRI2, GEREDB, NTNU Curated (8 up, 0 down); PMID 17637743, 25374926, 36331546
- CSRP2: ExTRI2, GEREDB, NTNU Curated (3 up, 0 down); PMID 16735029
- CDK5: ExTRI2 (2 up, 0 down); PMID 26966064
- S1PR1: ExTRI2; PMID 22498737
- TLR2: ExTRI2; PMID 36334346
- ITGAE: ExTRI2 (2 up, 0 down); PMID 25909459
- SLC31A1 (solute carrier family 31 member 1): ExTRI2; PMID 32235836
